# Mutation-inactivated LDLR to vesicular uptake of lipoproteins
KEGG network element N00334, Homo sapiens
Type: Variant

## Definition
APOB // LDLR*

## Steps
Step 1: APOB has lost its interaction with LDLR*.

## Variants
- 3949v1 (LDLR*)  LDLR mutation

## Genes
- APOB; apolipoprotein B (GeneID 338)
- LDLR; low density lipoprotein receptor (GeneID 3949)

## Network maps
- APOB-LDLR signaling (nt06320)

## Diseases
- Hyperlipidemia (H01635)
- Familial hypercholesterolemia (H00155)

## References
- Di Taranto MD et al. Functional characterization of mutant genes associated with autosomal dominant familial hypercholesterolemia: integration and evolution of genetic diagnosis. Nutr Metab Cardiovasc Dis 25:979-87 (2015) doi:10.1016/j.numecd.2015.06.007
- Sharifi M et al. Genetic Architecture of Familial Hypercholesterolaemia. Curr Cardiol Rep 19:44 (2017) doi:10.1007/s11886-017-0848-8
- Fahed AC and Nemer GM. Familial hypercholesterolemia: the lipids or the genes? Nutr Metab (Lond) 8:23 (2011) doi:10.1186/1743-7075-8-23
- De Castro-Oros I et al. The genetic basis of familial hypercholesterolemia: inheritance, linkage, and mutations. Appl Clin Genet 3:53-64 (2010) doi:10.2147/TACG.S8285
